EC 3.2.1.128: glycyrrhizinate beta-glucuronidase

Reaction catalysed:
- glycyrrhizin + H2O = 2-(beta-D-glucuronosyl)-D-glucuronate + glycyrrhetinate
Comments:
- The enzyme from Aspergillus niger is specific for the hydrolysis of the triterpenoid glycoside glycyrrhizinate from roots of Glycyrrhiza sp.
Class: Hydrolases (EC 3.-.-.-) > Glycosylases (EC 3.2.-.-) > Glycosidases, i.e. enzymes hydrolyzing O- and S-glycosyl compounds (EC 3.2.1.-)
Rhea reactions: glycyrrhizin + H2O = 2-(beta-D-glucuronosyl)-D-glucuronate + glycyrrhetinate (RHEA:17369)
